TRNA-queuosine biosynthesis in Shewanella loihica (strain ATCC BAA-1088 / PV-4)

Class: tRNA modification

Member: S-adenosylmethionine:tRNA ribosyltransferase-isomerase, gene queA (Shew_2338), UniProt A3QFF6, EC 2.4.99.17
  7-aminomethyl-7-carbaguanosine(34) in tRNA + S-adenosyl-L-methionine = epoxyqueuosine(34) in tRNA + adenine + L-methionine + 2 H(+) [RHEA:32155]
  Location: Cytoplasm
  Evidence for the pathway: by sequence model
Member: Queuine tRNA-ribosyltransferase, gene tgt (Shew_2337), UniProt A3QFF5, EC 2.4.2.29
  7-aminomethyl-7-carbaguanine + guanosine(34) in tRNA = 7-aminomethyl-7-carbaguanosine(34) in tRNA + guanine [RHEA:24104]
  Cofactors: Zn(2+)
  Function: Catalyzes the base-exchange of a guanine (G) residue with the queuine precursor 7-aminomethyl-7-deazaguanine (PreQ1) at position 34 (anticodon wobble position) in tRNAs with GU(N) anticodons (tRNA-Asp, -Asn, -His and -Tyr). Catalysis occurs through a double-displacement mechanism. The nucleophile active site attacks the C1' of nucleotide 34 to detach the guanine base from the RNA, forming a covalent enzyme-RNA intermediate. The proton acceptor active site deprotonates the incoming PreQ1, allowing a nucleophilic attack on the C1' of the ribose to form the product. After dissociation, two additional enzymatic reactions on the tRNA convert PreQ1 to queuine (Q), resulting in the hypermodified nucleoside queuosine (7-(((4,5-cis-dihydroxy-2-cyclopenten-1-yl)amino)methyl)-7-deazaguanosine).
  Evidence for the pathway: by sequence model
